Pathway figure: CVB3-induced the PI3K-Akt-mTOR-apoptosis signaling pathway
Paper: Overexpression of 4EBP1, p70S6K, Akt1 or Akt2 differentially promotes Coxsackievirus B3-induced apoptosis in HeLa cells. X Li, et al. Cell Death Dis. 2013 Sep;4(9):e803-9. PMC3789189, F8
Possible Homo sapiens genes, matched automatically to the figure's text: TSC2, TSC1, AKT1, AKT2

Caption: CVB3-induced the PI3K-Akt-mTOR-apoptosis signaling pathway. This example shown is CVB3 stimulating Akt at T308 site, and then phosphorylating mTORC1. Thereby, 4EBP1 and p70S6K are activated and the mRNA translation and protein synthesis are continued, which further promotes the CVB3 replication. Finally, the viral-induced apoptosis is exacerbated. The point in the pathway that continued fully activation of the mTORC1 signal may lead to the feedback inhibition of mTORC2, and thereby the phosphorylation of Akt is blocked and then the activation of mTORC1 is inhibited, which breaks that circle
